Pathway: dUMP biosynthesis
Organism: Shewanella denitrificans (strain OS217 / ATCC BAA-1090 / DSM 15013)

Class: Pyrimidine metabolism

Sub-pathway: dUMP from dCTP (dUTP route)
Step 2 of 2: Deoxyuridine 5'-triphosphate nucleotidohydrolase, gene dut (Sden_0324), UniProt Q12SF7, EC 3.6.1.23
  dUTP + H2O = dUMP + diphosphate + H(+) [RHEA:10248]
  Cofactors: Mg(2+)
  Function: This enzyme is involved in nucleotide metabolism: it produces dUMP, the immediate precursor of thymidine nucleotides and it decreases the intracellular concentration of dUTP so that uracil cannot be incorporated into DNA.
  Evidence for the pathway: by sequence model
